Pathway: IMP biosynthesis via de novo pathway
Organism: Salmonella paratyphi A (strain ATCC 9150 / SARB42)

Class: Purine metabolism

Sub-pathway: 5-amino-1-(5-phospho-D-ribosyl)imidazole-4-carboxamide from 5-amino-1-(5-phospho-D-ribosyl)imidazole-4-carboxylate
Step 1 of 2: Phosphoribosylaminoimidazole-succinocarboxamide synthase, gene purC (SPA0382), UniProt Q5PLR9, EC 6.3.2.6
  5-amino-1-(5-phospho-D-ribosyl)imidazole-4-carboxylate + L-aspartate + ATP = (2S)-2-[5-amino-1-(5-phospho-beta-D-ribosyl)imidazole-4-carboxamido]succinate + ADP + phosphate + 2 H(+) [RHEA:22628]
  Evidence for the pathway: by sequence model

Sub-pathway: 5-formamido-1-(5-phospho-D-ribosyl)imidazole-4-carboxamide from 5-amino-1-(5-phospho-D-ribosyl)imidazole-4-carboxamide (10-formyl THF route)
Step 1 of 1: Bifunctional purine biosynthesis protein PurH, gene purH (SPA4013), UniProt Q5PKA9, EC 2.1.2.3, 3.5.4.10
  (6R)-10-formyltetrahydrofolate + 5-amino-1-(5-phospho-beta-D-ribosyl)imidazole-4-carboxamide = 5-formamido-1-(5-phospho-D-ribosyl)imidazole-4-carboxamide + (6S)-5,6,7,8-tetrahydrofolate [RHEA:22192]
  IMP + H2O = 5-formamido-1-(5-phospho-D-ribosyl)imidazole-4-carboxamide [RHEA:18445]
  Evidence for the pathway: by sequence model

Sub-pathway: IMP from 5-formamido-1-(5-phospho-D-ribosyl)imidazole-4-carboxamide
Step 1 of 1: Bifunctional purine biosynthesis protein PurH, gene purH (SPA4013), UniProt Q5PKA9, EC 2.1.2.3, 3.5.4.10
  (6R)-10-formyltetrahydrofolate + 5-amino-1-(5-phospho-beta-D-ribosyl)imidazole-4-carboxamide = 5-formamido-1-(5-phospho-D-ribosyl)imidazole-4-carboxamide + (6S)-5,6,7,8-tetrahydrofolate [RHEA:22192]
  IMP + H2O = 5-formamido-1-(5-phospho-D-ribosyl)imidazole-4-carboxamide [RHEA:18445]
  Evidence for the pathway: by sequence model

Sub-pathway: N(2)-formyl-N(1)-(5-phospho-D-ribosyl)glycinamide from N(1)-(5-phospho-D-ribosyl)glycinamide (formate route)
Step 1 of 1: Formate-dependent phosphoribosylglycinamide formyltransferase, gene purT (SPA0986), UniProt Q5PIA0, EC 6.3.1.21
  N(1)-(5-phospho-beta-D-ribosyl)glycinamide + formate + ATP => N(2)-formyl-N(1)-(5-phospho-beta-D-ribosyl)glycinamide + ADP + phosphate + H(+) [RHEA:24829]
  Evidence for the pathway: by sequence model

Sub-pathway: 5-amino-1-(5-phospho-D-ribosyl)imidazole from N(2)-formyl-N(1)-(5-phospho-D-ribosyl)glycinamide
Step 1 of 2: Phosphoribosylformylglycinamidine synthase, gene purL (SPA0300), UniProt Q5PIG8, EC 6.3.5.3
  N(2)-formyl-N(1)-(5-phospho-beta-D-ribosyl)glycinamide + L-glutamine + ATP + H2O = 2-formamido-N(1)-(5-O-phospho-beta-D-ribosyl)acetamidine + L-glutamate + ADP + phosphate + H(+) [RHEA:17129]
  Location: Cytoplasm
  Function: Phosphoribosylformylglycinamidine synthase involved in the purines biosynthetic pathway. Catalyzes the ATP-dependent conversion of formylglycinamide ribonucleotide (FGAR) and glutamine to yield formylglycinamidine ribonucleotide (FGAM) and glutamate.
  Evidence for the pathway: by sequence model
Step 2 of 2: Phosphoribosylformylglycinamidine cyclo-ligase, gene purM (SPA0368), UniProt Q5PNJ8, EC 6.3.3.1
  2-formamido-N(1)-(5-O-phospho-beta-D-ribosyl)acetamidine + ATP = 5-amino-1-(5-phospho-beta-D-ribosyl)imidazole + ADP + phosphate + H(+) [RHEA:23032]
  Location: Cytoplasm
  Evidence for the pathway: by sequence model
